9,10-phenanthrenequinone
Rattus norvegicus, Comparative Toxicogenomics Database, MeSH C005399

Interactions in context:
- [AKR1C14 protein co-treated with NADP co-treated with quinone] results in increased reduction of and affects the activity of 9,10-phenanthrenequinone (PMID 21910479)
- AKR7A3 protein results in increased reduction of 9,10-phenanthrenequinone (PMID 19168568)
